AS602868
Homo sapiens, Comparative Toxicogenomics Database, MeSH C519899

AS602868 results in decreased expression of mRNA:
- BCL2L1, BIRC5 (PMID 18182997)

Interactions in context:
- Irinotecan promotes the reaction [AS602868 results in decreased expression of BCL2L1 mRNA] (PMID 18182997)
- Irinotecan promotes the reaction [AS602868 results in decreased expression of BIRC5 mRNA] (PMID 18182997)
- AS602868 promotes the reaction [TNF protein results in increased cleavage of and results in increased activity of CASP3 protein] (PMID 18182997)
- AS602868 results in increased cleavage of and results in increased activity of CASP3 protein (PMID 18182997)
- Irinotecan promotes the reaction [AS602868 results in increased cleavage of and results in increased activity of CASP3 protein] (PMID 18182997)
- AS602868 results in increased cleavage of and results in increased activity of CASP8 protein (PMID 18182997)
- Irinotecan promotes the reaction [AS602868 results in increased cleavage of and results in increased activity of CASP8 protein] (PMID 18182997)
- AS602868 results in increased cleavage of and results in increased activity of CASP9 protein (PMID 18182997)
- Irinotecan promotes the reaction [AS602868 results in increased cleavage of and results in increased activity of CASP9 protein] (PMID 18182997)
- AS602868 inhibits the reaction [Hydrogen Peroxide promotes the reaction [IL1B protein results in increased expression of CXCL8 mRNA]] (PMID 24759736)
- AS602868 inhibits the reaction [Hydrogen Peroxide promotes the reaction [IL1B protein results in increased expression of CXCL8 protein]] (PMID 24759736)
- AS602868 inhibits the reaction [Lipopolysaccharides results in increased secretion of CXCL8 protein] (PMID 15337792)
- AS602868 inhibits the reaction [Hydrogen Peroxide promotes the reaction [IL1B protein results in increased expression of IL6 mRNA]] (PMID 24759736)
- AS602868 inhibits the reaction [Hydrogen Peroxide promotes the reaction [IL1B protein results in increased expression of IL6 protein]] (PMID 24759736)
- AS602868 inhibits the reaction [Irinotecan results in increased phosphorylation of and results in decreased expression of NFKBIA protein] (PMID 18182997)
- AS602868 results in decreased phosphorylation of and results in increased expression of NFKBIA protein (PMID 18182997)
